Curated chemical-gene interactions, Comparative Toxicogenomics Database
Organism: organism not stated

The compound results in decreased activity of protein:
- BCHE (PMID 20211614)

Compound: hexyl 2,5-dichlorophenylphosphoroamidate (MeSH C066606)
